MNXR156806: Exchange of gncore 1 (Mucin O-Glycan)

Reaction: GlcNAc-alpha-1,4-Core 1 (MNXM18091) [side 1] = GlcNAc-alpha-1,4-Core 1 (MNXM18091) [side 2]
Mass and charge balanced. Transport between compartments.
Compounds:
- GlcNAc-alpha-1,4-Core 1 (MNXM18091; biggM:gncore1)

The same reaction in each source database:
- BiGG EX_gncore1_e (Exchange of gncore 1 (Mucin O-Glycan)): GlcNAc-alpha-1,4-Core 1 [model boundary] = GlcNAc-alpha-1,4-Core 1 [extracellular]
- BiGG GNCORE1t (Transport of gncore 1, Golgi Apparatus): GlcNAc-alpha-1,4-Core 1 [cytosol] = GlcNAc-alpha-1,4-Core 1 [Golgi]
- BiGG GNCORE1te (Extracellular Transport of gncore 1): GlcNAc-alpha-1,4-Core 1 [extracellular] = GlcNAc-alpha-1,4-Core 1 [cytosol]
